Candidate Homo sapiens genes, from OCR of the figure and alias matching: TNF, TIRAP, MYD88, IRAK2, CYLD, IRAK1, IRAK4, TAB2, TRAF6, TAB1, TRADD, TRAF2

Caption: (A) Following TNF binding to the TNFR, the adaptor proteins TRADD, TRAF2, and RIP are recruited to the receptor. RIP mediates activation of the IKK complex through ubiquitin-dependent interaction with NEMO. (CYLD and A20 are deubiquitiases that can remove K63 ubiqutin from the indicated proteins to arrest NF-κB activation.) (B) Binding of LPS or IL-1 results in receptor dimerization and recruitment of the adaptor proteins TRIF, MyD88 and TIRAP. This receptor complex then recruits IRAK1, which becomes activated by IRAK4. Activated IRAK1 leaves the receptor complex and binds TRAF6. TAB2 then mediates interaction of activated TRAF6 with the TAK1/TAB1 complex. TAK1 activates the IKK complex by phosphorylation of IKKβ. (C) Activated IKK phosphorylates IκBα or IκBβ, which leads to their degradation and thus nuclear localization of NF-κB transcription factor dimers. In the alternative NF-κB pathway (not depicted), activated IKKα phosphorylates p100 (or p105), targeting it for processing by the proteasome into the mature p52 (or p50) protein. Dimers containing these processed p52 or p50 proteins can then enter the nucleus. Shown in green are NF-κB signaling components that can be alternatively spliced to enhance NF-κB signaling; in red are those where alterative splicing can inhibit the NF-κB response; ones in green and red have both inhibitory and activating splice variants; in white are NF-κB signaling proteins where alternative splicing is not yet known to affect the NF-κB response. Arrows indicate activating steps; double-sided arrows indicate reversible interactions; and bars (as with CYLD and A20) indicate inhibitory effects.
Paper: Alternative splicing in the NF-κB signaling pathway. Joshua R. Leeman, et al. Gene. ;423(2):97-107. PMC2624576, Fig. 1
Pathway figure: Alternative splicing in the NFKB signaling pathway
